Possible Homo sapiens genes, matched automatically to the figure's text: PRKACG, PRKACB, STAMBP, MC1R, DEFB103A, PRKACA, POMC, ASIP, PRKAR1B, PRKAR1A, PRKAR2B, PRKAR2A

Caption: Summary of the effects of the MC1R agonists α-MSH and ACTH and the antagonists ASIP and HBD3 on functional MC1R, and the impact of loss of function of MC1R on these effects. Activation of the MC1R, expressed on the cell membrane of melanocytes by either agonist, α-MSH or ACTH activates the cAMP pathway, leading to increased eumelanin synthesis, which quenches reactive oxygen species (ROS) and reduces the generation of DNA damage upon UV exposure. Activation of the cAMP pathway also enhances the DNA repair and antioxidant capacities of melanocytes. The cumulative outcome of these effects is maintenance of genomic stability of melanocytes. Treatment of melanocytes with either ASIP or HBD3 antagonizes the effects of α-MSH, and are therefore expected to reduce genomic stability. Expression of loss-of-function-MC1R disrupts the signaling of the agonist-bound receptor, thereby inhibiting the synthesis of eumelanin, allowing only the synthesis of pheomelanin, which increases the generation of ROS and NOS, and allows for increased UV-induced DNA damage. Additionally, lack of signaling of the α-MSH-bound MC1R via the cAMP pathway inhibits the activation of antioxidant and DNA repair pathways, leading to reduced genomic stability of UV-irradiated melanocytes, and increased risk for malignant transformation to melanoma. Upward arrows: increase in the effect; T bar: blocking the effect.
Paper: MC1R: Front and Center in the Bright Side of Dark Eumelanin and DNA Repair. Viki B. Swope, et al. Int J Mol Sci. 2018 Sep;19(9):2667. PMC6163888, Figure 1
Pathway figure: Summary of the effects of the MC1R agonists Alpha-MSH and ACTH and the antagonists ASIP and HBD3 on functional MC1R, and the impact of loss of function of MC1R on these effects
